MNXR150415: L-alanyl-tRNA:undecaprenyl-diphospho-N-acetylmuramoyl-(N-acetylglucosamine)-L-alanyl-gamma-D-glutamyl-L-lysyl-(L-alanyl)-D-alanyl-D-alanine alanyltransferase

Reaction: Undecaprenyl-diphospho-N-acetylmuramoyl-(N-acetylglucosamine)-L-alanyl-gamma-D-glutamyl-L-lysyl-(L-alanyl-L-alanyl)-D-alanyl-D-alanine (MNXM1367596) + a tRNAAla (MNXM89576) = Undecaprenyl-diphospho-N-acetylmuramoyl-(N-acetylglucosamine)-L-alanyl-gamma-D-glutamyl-L-lysyl-(L-alanyl)-D-alanyl-D-alanine (MNXM1372242) + L-Alanyl-tRNA (MNXM741305)
Not balanced or not checked.
Compounds:
- Undecaprenyl-diphospho-N-acetylmuramoyl-(N-acetylglucosamine)-L-alanyl-gamma-D-glutamyl-L-lysyl-(L-alanyl-L-alanyl)-D-alanyl-D-alanine (MNXM1367596; seedM:cpd17674), C100H163N10O28P2, charge -3, SMILES CC(=O)N[C@H]1[C@H](O[C@H]2[C@H](O[C@H](C)C(=O)N[C@@H](C)C(=O)N[C@H](CCC(=O)N[C@@H](CCCCNC(=O)[C@H](C)NC(=O)[C@H](C)[NH3+])C(=O)N[C@H](C)C(=O)N[C@H](C)C(=O)[O-])C(=O)[O-])[C@@H](NC(C)=O)[C@@H](OP(=O)([O-])OP(=O)([O-])OC/C=C(/C)CC/C=C(/C)CC/C=C(/C)CC/C=C(/C)CC/C=C(/C)CC/C=C(/C)CC/C=C(/C)CC/C=C(/C)CC/C=C(\C)CC/C=C(\C)CCC=C(C)C)O[C@@H]2CO)O[C@H](CO)[C@@H](O)[C@@H]1O
- a tRNAAla (MNXM89576; metacycM:ALA-tRNAs), C28H34N11O21P3*, charge -3, SMILES [*]OP(=O)([O-])OC[C@H]1O[C@@H](N2C=CC(N)=NC2=O)[C@H](O)[C@@H]1OP(=O)([O-])OC[C@H]1O[C@@H](N2C=CC(N)=NC2=O)[C@H](O)[C@@H]1OP(=O)([O-])OC[C@H]1O[C@@H](N2C=NC3=C(N)N=CN=C32)[C@H](O)[C@@H]1O
- Undecaprenyl-diphospho-N-acetylmuramoyl-(N-acetylglucosamine)-L-alanyl-gamma-D-glutamyl-L-lysyl-(L-alanyl)-D-alanyl-D-alanine (MNXM1372242; seedM:cpd17675), C97H158N9O27P2, charge -3, SMILES CC(=O)N[C@H]1[C@H](O[C@H]2[C@H](O[C@H](C)C(=O)N[C@@H](C)C(=O)N[C@H](CCC(=O)N[C@@H](CCCCNC(=O)[C@H](C)[NH3+])C(=O)N[C@H](C)C(=O)N[C@H](C)C(=O)[O-])C(=O)[O-])[C@@H](NC(C)=O)[C@@H](OP(=O)([O-])OP(=O)([O-])OC/C=C(/C)CC/C=C(/C)CC/C=C(/C)CC/C=C(/C)CC/C=C(/C)CC/C=C(/C)CC/C=C(/C)CC/C=C(/C)CC/C=C(\C)CC/C=C(\C)CCC=C(C)C)O[C@@H]2CO)O[C@H](CO)[C@@H](O)[C@@H]1O
- L-Alanyl-tRNA (MNXM741305; seedM:cpd11770)
EC numbers: 2.3.2.-

The same reaction in each source database:
- ModelSEED rxn14219 (L-alanyl-tRNA:undecaprenyl-diphospho-N-acetylmuramoyl-(N-acetylglucosamine)-L-alanyl-gamma-D-glutamyl-L-lysyl-(L-alanyl)-D-alanyl-D-alanine alanyltransferase; R08780): L-Alanyl-tRNA + Undecaprenyl-diphospho-N-acetylmuramoyl-(N-acetylglucosamine)-L-alanyl-gamma-D-glutamyl-L-lysyl-(L-alanyl)-D-alanyl-D-alanine = H+ + tRNA(Ala) + Undecaprenyl-diphospho-N-acetylmuramoyl-(N-acetylglucosamine)-L-alanyl-gamma-D-glutamyl-L-lysyl-(L-alanyl-L-alanyl)-D-alanyl-D-alanine
